Relations of Homo sapiens SLC5A7 in HumanCyc, through Pathway Commons
The pairs below are inferred automatically from reactions and complexes. Any citations are for those, not for the pair itself.

SLC5A7 catalyses a step that follows the step catalysed by ATP1A1 [PMID 2430951, 2477373, 2559024, 2838329, 8798450, 8833915 and 14 more]; ATP1A2 [PMID 2430951, 2477373, 2559024, 2838329, 8798450, 8833915 and 14 more]; ATP1A3 [PMID 2430951, 2477373, 2559024, 2838329, 8798450, 8833915 and 14 more]; ATP1A4 [PMID 2430951, 2477373, 2559024, 2838329, 8798450, 8833915 and 14 more]; ATP1B1 [PMID 2430951, 2477373, 2559024, 2838329, 8798450, 8833915 and 14 more]; ATP1B2 [PMID 2430951, 2477373, 2559024, 2838329, 8798450, 8833915 and 14 more]; ATP1B3 [PMID 2430951, 2477373, 2559024, 2838329, 8798450, 8833915 and 14 more]; FXYD2 [PMID 2430951, 2477373, 2559024, 2838329, 8798450, 8918259 and 10 more]; NKAIN1; NKAIN2; NKAIN3; NKAIN4; SLC24A2 [PMID 9478004, 10484410, 10662833, 11027560, 11068039, 11294880 and 3 more]; SLC24A3 [PMID 9478004, 10484410, 10662833, 11027560, 11068039, 11294880 and 3 more]; SLC24A4; SLC24A5; SLC4A10 [PMID 10362779, 11027560, 11068039, 12675135, 14722772, 18319254 and 1 more]; SLC4A8 [PMID 10362779, 11027560, 11068039, 11133997, 12675135, 14722772 and 2 more]; SLC8A1; SLC8A2 [PMID 2484986, 11027560, 11068039, 12406570, 12675135].
SLC5A7 catalyses a step that precedes the step catalysed by ATP1A1 [PMID 2430951, 2477373, 2559024, 2838329, 8798450, 8833915 and 13 more]; ATP1A2 [PMID 2430951, 2477373, 2559024, 2838329, 8798450, 8833915 and 13 more]; ATP1A3 [PMID 2430951, 2477373, 2559024, 2838329, 8798450, 8833915 and 13 more]; ATP1A4 [PMID 2430951, 2477373, 2559024, 2838329, 8798450, 8833915 and 13 more]; ATP1B1 [PMID 2430951, 2477373, 2559024, 2838329, 8798450, 8833915 and 13 more]; ATP1B2 [PMID 2430951, 2477373, 2559024, 2838329, 8798450, 8833915 and 13 more]; ATP1B3 [PMID 2430951, 2477373, 2559024, 2838329, 8798450, 8833915 and 13 more]; CHAT [PMID 1339386, 10861222, 11027560, 11068039, 12675135]; CHDH [PMID 23906661]; CHKA [PMID 11027560, 11068039, 12675135, 17007874, 19915674]; CHKB [PMID 11027560, 11068039, 12675135, 17007874, 19915674]; CLCN6; FXYD2 [PMID 2430951, 2477373, 2559024, 2838329, 8798450, 8918259 and 9 more]; NKAIN1; NKAIN2; NKAIN3; NKAIN4; SLC24A2 [PMID 9478004, 10484410, 10662833, 11027560, 11068039, 11294880 and 3 more]; SLC24A3 [PMID 9478004, 10484410, 10662833, 11027560, 11068039, 11294880 and 3 more]; SLC24A4; SLC24A5 [PMID 11027560, 11068039, 18166528, 23010199, 23364476]; SLC4A10 [PMID 10362779, 11027560, 11068039, 12675135, 14722772, 18319254]; SLC4A8 [PMID 10362779, 11027560, 11068039, 11133997, 12675135, 14722772 and 1 more]; SLC8A1; SLC8A2 [PMID 2484986, 11027560, 11068039, 12406570, 12675135].
SLC5A7 controls transport of the chemical chloride [PMID 11027560, 11068039]; choline [PMID 11027560, 11068039, 12675135]; sodium(1+) [PMID 11027560, 11068039].